Drd3 (MGI:MGI:94925)
GO-CAM causal activity model. Organism: Mus musculus.

Annotated activities:
- Drd3 has dopamine neurotransmitter receptor activity, coupled via Gi/Go [direct assay: PMID 8449953, PMID 8700864]
- Drd3 has dopamine neurotransmitter receptor activity, coupled via Gi/Go; occurs in islands of Calleja [direct assay: PMID 7566118]
- Drd3 acts causally upstream of or within visual learning [mutant phenotype: PMID 12097513]
- Drd3 acts causally upstream of or within response to ethanol [mutant phenotype: PMID 11988344]
- Drd3 acts causally upstream of or within response to amphetamine [genetic interaction: PMID 12097513]
- Drd3 acts causally upstream of or within positive regulation of dopamine receptor signaling pathway [mutant phenotype: PMID 15016423]
- Drd3 acts causally upstream of or within regulation of dopamine secretion [mutant phenotype: PMID 12044470, PMID 9482807]
- Drd3 acts causally upstream of or within response to morphine [mutant phenotype: PMID 12574430]
- Drd3 acts causally upstream of or within negative regulation of blood pressure [mutant phenotype: PMID 9691085]
- Drd3 acts causally upstream of or within regulation of multicellular organism growth [mutant phenotype: PMID 15084447]
- Drd3 acts causally upstream of or within negative regulation of dopamine receptor signaling pathway [genetic interaction: PMID 12097513]
- Drd3 acts causally upstream of or within negative regulation of oligodendrocyte differentiation [direct assay: PMID 9651217]
- Drd3 acts causally upstream of or within regulation of blood volume by renin-angiotensin [mutant phenotype: PMID 9691085]
- Drd3 acts causally upstream of or within not response to ethanol [mutant phenotype: PMID 13129831]
- Drd3 acts causally upstream of or within adenylate cyclase-activating dopamine receptor signaling pathway [direct assay: PMID 16386234]
- Drd3 acts causally upstream of or within not locomotory behavior [mutant phenotype: PMID 10221759]
- Drd3 acts causally upstream of or within circadian regulation of gene expression (input Th) [mutant phenotype: PMID 15878801]
- Drd3 acts causally upstream of or within negative regulation of phosphatidylinositol 3-kinase/protein kinase B signal transduction [mutant phenotype: PMID 17251429]
- Drd3 acts causally upstream of or within response to cocaine [mutant phenotype: PMID 10943692]
- Drd3 acts causally upstream of or within regulation of lipid metabolic process [mutant phenotype: PMID 15084447]
- Drd3 acts causally upstream of or within locomotory behavior [genetic interaction: PMID 9354330]
- Drd3 acts causally upstream of or within musculoskeletal movement, spinal reflex action [mutant phenotype: PMID 15601940]
- Drd3 has protein binding; input Palm [physical interaction: PMID 16386234]
Other statements:
- Drd3 (located in membrane (part of glial cell; part of telencephalon)) [direct assay: PMID 9651217]
- Drd3 (located in membrane (part of olfactory tubercle)) [direct assay: PMID 9651217]
- Drd3 (located in plasma membrane (part of oligodendrocyte; part of telencephalon)) [direct assay: PMID 9651217]
- Drd3 (located in plasma membrane) [direct assay: PMID 16386234]